Pathway figure: Schematic diagram illustrating the signaling mechanisms that control the bidirectional responses of the growth cone to BMP7 gradients
Paper: BMP gradients steer nerve growth cones by a balancing act of LIM kinase and Slingshot phosphatase on ADF/cofilin. Zhexing Wen, et al. J Cell Biol. 2007 Jul 2;178(1):107-119. PMC2064427, F10
Automatic matches of the figure's words to Homo sapiens gene names (unchecked): LIMK1, RHO, BMP7

Caption: Schematic diagram illustrating the signaling mechanisms that control the bidirectional responses of the growth cone to BMP7 gradients. In 4–8-h neurons, BMP7 induces an attractive response through the LIMK pathway. In overnight neurons, BMP7 repels the growth cone through the CaN–SSH phosphatase pathway, which is activated by Ca2+signaling through TRP channels. ADF/cofilin acts as the common downstream target of these two signaling pathways to locally regulate the actin cytoskeleton for distinct turning responses. PM, plasma membrane.
